Amonabactin biosynthesis: steps and enzymes across species

Class: Siderophore biosynthesis. Curated in 1 organisms.

Members:
- Putative isochorismate synthase (EC 5.4.4.2), 1 protein: chorismate = isochorismate
